Pathway figure: Leveraging melanocortin pathways to treat glomerular diseases
Paper: Leveraging melanocortin pathways to treat glomerular diseases. Rujun Gong. Adv Chronic Kidney Dis. ;21(2):134-151. PMC3950821, F3
Text mining of the figure suggests these Homo sapiens genes: SRC, CDC42, RHO, GSK3B, IL1B

Caption: When melanocortin peptide ligands bind to MCRs, which are prototypical G protein coupled receptors, they causes a conformational change in the MCR, which allows it to act as a guanine nucleotide exchange factor. The MCR can then activate an associated G-protein by exchanging its bound GDP for a GTP. The G-protein’s α subunit, together with the bound GTP, can then dissociate from the β and γ subunits to further affect intracellular signaling proteins, including adenylyl cyclase and phospholipase C, thus trigger the two principal signal transduction pathways involving MCRs: cAMP signal pathway and phosphatidylinositol signal pathway. The cAMP-PKA pathway regulates the downstream signaling cascades, including the MAPK/ERK mediated pro-survival/anti-apoptosis pathway that might protect the glomerular cells, such as podocytes and glomerular endothelial cells, from injury and death; the CREB/NFκB pathway that balances the pro- and anti-inflammatory reaction as well as the immune tolerance and autoimmune response; and the cytoskeleton regulatory signaling pathway that might be involved in cytoskeleton remodeling in glomerular cells such as podocytes. MEK, MAPK kinase; MCR, melanocortin receptor; PKA, protein kinase A; CREB, cAMP response element binding protein; GSK3β, glycogen synthase kinase 3β; ERK, signal-regulated kinase; NFκB, nuclear factor κB.
